EC 1.13.11.31: arachidonate 12-lipoxygenase (BRENDA) (part 2 of 6)
Reaction: arachidonate + O2 = (5Z,8Z,10E,14Z)-(12S)-12-hydroperoxyicosa-5,8,10,14-tetraenoate

Moody, J.S.; Marnett, L.J. Kinetics of Inhibition of Leukocyte 12-Lipoxygenase by the Isoform-Specific Inhibitor 4-(2-Oxapentadeca-4-yne)phenylpropanoic Acid (2002), Biochemistry, 41, 10297-10303.
Organisms: Sus scrofa
Substrates and products: arachidonate + O2 -> (5Z,8Z,10E,14Z)-(12S)-12-hydroperoxyicosa-5,8,10,14-tetraenoate (i.e. 5Z,8Z,11Z,14Z-eicosatetraenoic acid)
Metals and ions: Iron (enzyme contains iron)
Inhibitors (-): 4-(2-oxapentadeca-4-yne)phenylpropanoic acid (mixed type inhibition towards the ferric form of 12-lipoxygenase); 5,8,11,14-Eicosatetraynoic acid; BWA137C; N-(4-chlorophenyl)-N-hydroxy-N'-(3-chlorophenyl)urea; nordihydroguaiaretic acid
Ki: 0.002 mM for 4-(2-oxapentadeca-4-yne)phenylpropanoic acid (inhibition of the ferric form of 12-lipoxygenase, free enzyme); 0.0045 mM for 4-(2-oxapentadeca-4-yne)phenylpropanoic acid (inhibition of the ferric form of 12-lipoxygenase, substrate-bound form of enzyme); 0.07 mM for 4-(2-oxapentadeca-4-yne)phenylpropanoic acid (inhibition of the ferrous form of 12-lipoxygenase)
Source tissue: leukocyte

Lomnitski, L.; Sklan, D.; Grossman, S. Lipoxygenase activity in rat dermis and epidermis: partial purification and characterization (1995), Biochim. Biophys. Acta, 1255, 351-359.
Organisms: Rattus norvegicus
Substrates and products: arachidonate + O2 -> (5Z,8Z,10E,14Z)-(12S)-12-hydroperoxyicosa-5,8,10,14-tetraenoate (i.e. 5Z,8Z,11Z,14Z-eicosatetraenoic acid); linoleic acid + O2 -> 13(S)-hydroperoxy-9Z,11E-octadecadienoic acid
KM: 0.08 mM for arachidonic acid
Source tissue: epidermis
pH optimum: 6.5-7 (activity with arachidonate and linoleate)

Richards, K.M.; Moody, J.S.; Marnett, L.J. Mechanism of Inhibition of Porcine Leukocyte 12-Lipoxygenase by the Isoform-Specific Inhibitor 4-(2-Oxapentadeca-4-yne)phenylpropanoic Acid (1999), Biochemistry, 38, 16529-16538.
Organisms: Sus scrofa
Substrates and products: arachidonate + O2 -> (5Z,8Z,10E,14Z)-(12S)-12-hydroperoxyicosa-5,8,10,14-tetraenoate (i.e. 5Z,8Z,11Z,14Z-eicosatetraenoic acid)
Metals and ions: Iron (enzyme contains iron)
Inhibitors (-): 4-(2-oxapentadeca-4-yne)phenylpropanoic acid (shows the oxidation of the inactive ferrous enzyme to the active ferric enzyme and competes with arachidonic acid for the ferric enzyme)
Source tissue: leukocyte

Nie, D.; Tang, K.; Diglio, C.; Honn, K.V. Eicosanoid regulation of angiogenesis: role of endothelial arachidonate 12-lipoxygenase (2000), Blood, 95, 2304-2311.
Organisms: Homo sapiens, Mus musculus, Rattus norvegicus
Natural substrates and products: the 12-lipoxygenase pathway plays a critical role in angiogenesis [Mus musculus, Homo sapiens, Rattus norvegicus]
Substrates and products: arachidonate + O2 -> (5Z,8Z,10E,14Z)-(12S)-12-hydroperoxyicosa-5,8,10,14-tetraenoate (i.e. 5Z,8Z,11Z,14Z-eicosatetraenoic acid) [Mus musculus, Homo sapiens, Rattus norvegicus]
Inhibitors (-): N-benzyl-N-hydroxy-5-phenylpentanamide [Homo sapiens, Mus musculus, Rattus norvegicus]
Source tissue: endothelial cell (cell line RV-ECT) [Rattus norvegicus]; endothelial cell (capillary endothelial cell line CD4) [Mus musculus]; endothelial cell (umbelical vein endothelial cells and foreskin dermal microvascular endothelial cells) [Homo sapiens]; prepuce [Homo sapiens]

Shornick, L.P.; Holtzman, M.J. A cryptic, microsomal-type arachidonate 12-lipoxygenase is tonically inactivated by oxidation-reduction conditions in cultured epithelial cells (1993), J. Biol. Chem., 268, 371-376.
Organisms: Ovis aries
Substrates and products: arachidonate + O2 -> (5Z,8Z,10E,14Z)-(12S)-12-hydroperoxyicosa-5,8,10,14-tetraenoate (i.e. 5Z,8Z,11Z,14Z-eicosatetraenoic acid)
Localisation: membrane (bound to); microsome (enzyme is expressed in a cryptic, microsomal-type form in primary culture epithelial cells, this form of enzyme may be selectively regulated by changes in cellular oxidation-reduction conditions dependent on cytosolic levels of GSH versus lipid hydroperoxide)
Source tissue: tracheal epithelium

Siebert, M.; Krieg, P.; Lehmann, W.D.; Marks, F.; Furstenberger, G. Enzymic characterization of epidermis-derived 12-lipoxygenase isoenzymes (2001), Biochem. J., 355, 97-104.
Organisms: Mus musculus
Substrates and products: 4,7,10,13,16,19-docosahexaenoic acid + O2 -> 14-hydroxy-4,7,10,12,16,19-docosahexaenoic acid (activity with platelet-type (12S)-lipoxygenase and epidermal-type (12S)-lipoxygenase, no activity with (12R)-lipoxygenase); 5,8,11-eicosatrienoic acid + O2 -> 12-hydroxy-5,8,10-eicosatrienoic acid (activity with platelet-type (12S)-lipoxygenase and epidermal-type (12S)-lipoxygenase, no activity with (12R)-lipoxygenase); 8,11,14-eicosatrienoic acid + O2 -> 12-hydroxyeicosatrienoic acid (activity with platelet-type (12S)-lipoxygenase and epidermal-type (12S)-lipoxygenase, no activity with (12R)-lipoxygenase; product: 12-hydroxy-8,10,14-eicosatrienoic acid); arachidonate + O2 -> (5Z,8Z,10E,14Z)-(12S)-12-hydroperoxyicosa-5,8,10,14-tetraenoate (activity with platelet-type (12S)-lipoxygenase and epidermal-type (12S)-lipoxygenase, no activity with (12R)-lipoxygenase; product: platelet-type (12S)-lipoxygenase produces (12S)-hydroxyeicosatetraenoic acid and (8R)-hydroxyeicosatetraenoic acid, epidermal-type (12S)-lipoxygenase produces only 12-hydroxyeicosatetraenoic acid); arachidonate + O2 -> (5Z,8Z,10E,14Z)-(12S)-12-hydroperoxyicosa-5,8,10,14-tetraenoate (i.e. 5Z,8Z,11Z,14Z-eicosatetraenoic acid; product: platelet-type (12S)-lipoxygenase produces (12S)-hydroxyeicosatetraenoic acid and (8R)-hydroxyeicosatetraenoic acid, epidermal-type (12S)-lipoxygenase produces only 12-hydroxyeicosatetraenoic acid); arachidonic acid methyl ester + O2 -> 12-hydroxyeicosatetraenoic acid methyl ester (activity with (12R)-lipoxygenase and epidermal-type-(12S)-lipoxygenase, no activity with platelet-type (12S)-lipoxygenase; product: epidermal-type (12S)-lipoxygenase produces only 12-hydroxyeicosatetraenoic acid methyl ester, (12R)-lipoxygenase produces (12R)-hydroxyeicosatetraenoic acid methyl ester and (4R)-hydroxyeicosatetraenoic acid methyl ester); linoleic acid + O2 -> 13(S)-hydroperoxy-9Z,11E-octadecadienoic acid (activity with platelet-type (12S)-lipoxygenase and epidermal-type (12S)-lipoxygenase, no activity with (12R)-lipoxygenase); linoleic acid methyl ester + O2 -> 13(S)-hydroperoxyoctadecadienoic acid methyl ester (activity with epidermal-type (12S)-lipoxygenase, no activity with platelet-type (12S)-lipoxygenase and (12R)-lipoxygenase)
Cloning: expression in HEK-293 cells by using the eukaryotic expression vector pcDNA3

Takahashi, Y.; Reddy, G.R.; Ueda, N.; Yamamoto, S.; Arase, S. Arachidonate 12-lipoxygenase of platelet-type in human epidermal cells (1993), J. Biol. Chem., 268, 16443-16448.
Organisms: Homo sapiens
Substrates and products: arachidonate + O2 -> (5Z,8Z,10E,14Z)-(12S)-12-hydroperoxyicosa-5,8,10,14-tetraenoate (i.e. 5Z,8Z,11Z,14Z-eicosatetraenoic acid; product: 12-hydroxyeicosatetraenoic acid and 15-hydroxyeicosatetraenoic acid)
Inhibitors (-): nordihydroguaiaretic acid (0.04 mM, 65-75% inhibition)
Localisation: cytosol
Source tissue: epidermis (platelet-type enzyme)

Pratico, D.; Zhukareva, V.; Yao, Y.; Uryu, K.; Funk, C.D.; Lawson, J.A.; Trojanowski, J.Q.; Lee, V.M. 12/15-lipoxygenase is increased in Alzheimer's disease: possible involvement in brain oxidative stress (2004), Am. J. Pathol., 164, 1655-1662.
Organisms: Homo sapiens
Natural substrates and products: the 12/15-LOX metabolic pathway is increased and correlates with an oxidative imbalance in the Alzheimers disease brain, implying that this enzyme might contribute to the pathogenesis of this neurodegenerative disorder
Source tissue: brain (the 12/15-LOX metabolic pathway is increased and correlates with an oxidative imbalance in the Alzheimers disease brain, implying that this enzyme might contribute to the pathogenesis of this neurodegenerative disorder)
Application: medicine (the 12/15-LOX metabolic pathway is increased and correlates with an oxidative imbalance in the Alzheimers disease brain, implying that this enzyme might contribute to the pathogenesis of this neurodegenerative disorder. Thus, drugs that specifically reduce or block the 12/15-LOX metabolic pathway activation may warrant consideration as potential therapeutic interventions for Alzheimers disease)
Names used: 12/15-lipoxygenase; 12/15-LOX

Prasad, K.M.; Thimmalapura, P.R.; Woode, E.A.; Nadler, J.L. Evidence that increased 12-lipoxygenase expression impairs pancreatic beta cell function and viability (2003), Biochem. Biophys. Res. Commun., 308, 427-432.
Organisms: Mus musculus
Natural substrates and products: increased expression of 12-LO has deleterius effects in beta cells
Cloning: rat beta INS-1 cells are transduced with adeno-associated virus vector ACSM12-LO, that encodes mouse leukocyte type 12-lipoxygenase
Application: medicine (prevention of increased 12-LO expression or activity in pancreatic beta cells could be a new way to prevent inflammation and damage to beta cells)
Names used: 12-LO; leukocyte-type 12-lipoxygenase

Segraves, E.N.; Holman, T.R. Kinetic investigations of the rate-limiting step in human 12- and 15-lipoxygenase (2003), Biochemistry, 42, 5236-5243.
Organisms: Homo sapiens
Substrates and products: arachidonate + O2 -> (5Z,8Z,10E,14Z)-(12S)-12-hydroperoxyicosa-5,8,10,14-tetraenoate; linoleic acid + O2 -> ? (4% of the activity with arachidonate)
KM: 7 mM for O2
kcat: 2.5 s-1 for arachidonate (pH 7.5, 15°C); 13.1 s-1 for O2; 17.8 s-1 for arachidonate (pH 7.5, 30°C); 46 s-1 for arachidonate (pH 7.5, 45°C)
Source tissue: blood platelet
Stability: severe autoinactivation is observed at high substrate concentrations if the substrate is not HPLC-purified and stored at -80°C
Names used: 12-hLO

Chen, C.J.; Huang, H.S.; Chang, W.C. Depletion of phospholipid hydroperoxide glutathione peroxidase up-regulates arachidonate metabolism by 12(S)-lipoxygenase and cyclooxygenase 1 in human epidermoid carcinoma A431 cells (2003), FASEB J., 17, 1694-1696.
Organisms: Homo sapiens
Natural substrates and products: endogenous phospholipid hydroperoxide glutathione peroxidase plays a pivotal role in the regulation of 12(S)-lipoxygenase and cyclooxygenase 1 activities by reducing the level of intracellular lipid hydroperoxides in arachidonate metabolism in A431 cells
Substrates and products: arachidonate + O2 -> (5Z,8Z,10E,14Z)-(12S)-12-hydroperoxyicosa-5,8,10,14-tetraenoate
Source tissue: A-431 cell
Names used: 12(S)-lipoxygenase

Gronert, K.; Maheshwari, N.; Khan, N.; Hassan, I.R.; Dunn, M.; Laniado Schwartzman, M. A role for the mouse 12/15-lipoxygenase pathway in promoting epithelial wound healing and host defense (2005), J. Biol. Chem., 280, 15267-15278.
Organisms: Mus musculus
Natural substrates and products: lipoxin A4 and docosahexaenoic acid-derived neuroprotectin D1 are lipid autacoids formed by 12/15-lipoxygenase pathway that exhibit anti-inflammatory and neuroprotective properties. The enzyme also shows action in wound healing that is distinct from the anti-inflammatory properties
Source tissue: cornea
Names used: 12/15-lipoxygenase; 12/15-LOX; Alox15

Senger, T.; Wichard, T.; Kunze, S.; Gobel, C.; Lerchl, J.; Pohnert, G.; Feussner, I. A multifunctional lipoxygenase with fatty acid hydroperoxide cleaving activity from the moss Physcomitrella patens (2005), J. Biol. Chem., 280, 7588-7596.
Organisms: Physcomitrium patens
Protein: lox2:Pp:1 (Q70EX8)
Natural substrates and products: the enzyme might, in a fast and effective way, be involved in the formation of signal and/or defense molecules thus contributing to the breoad resistance of mosses against pathogens
Substrates and products: alpha-linolenic acid + O2 -> 13-hydroxy-(9Z,11E,15Z)-octadecatrienoic acid; arachidonate + O2 -> (5Z,8Z,10E,14Z)-(12S)-12-hydroperoxyicosa-5,8,10,14-tetraenoate; docosahexaenoic acid + O2 -> 14-hydroxydocosahexaenoic acid; eicosapentaenoic acid + O2 -> 12-hydroxyeicosapentaenoic acid; gamma-linolenic acid + O2 -> 10-hydroxy-octadeca-(6Z,8E,12Z)-trienoic acid; linoleic acid + O2 -> 13(S)-hydroperoxy-(9Z,11E)-octadecadienoic acid
pH optimum: 8-8.2
Cloning: expression in Escherichia coli

Segraves, E.N.; Shah, R.R.; Segraves, N.L.; Johnson, T.A.; Whitman, S.; Sui, J.K.; Kenyon, V.A.; Cichewicz, R.H.; Crews, P.; Holman, T.R. Probing the activity differences of simple and complex brominated aryl compounds against 15-soybean, 15-human, and 12-human lipoxygenase (2004), J. Med. Chem., 47, 4060-4065.
Organisms: Homo sapiens
Substrates and products: arachidonate + O2 -> (5Z,8Z,10E,14Z)-(12S)-12-hydroperoxyicosa-5,8,10,14-tetraenoate
Inhibitors (-): 2,3,4,5-tetrabromo-6-(2,4-dibromophenoxy)phenol (IC50: 0.0007 mM); 2,3,4,5-tetrabromo-6-(4,5-dibromo-2-hydroxyphenoxy)phenol (IC50: 0.0041 mM); 2,3,5-tribromo-6-(4,5-dibromo-2-hydroxyphenoxy)phenol (IC50: 0.00041 mM); 2,4-dibromo-6-(2,4-dibromo-6-methoxyphenoxy)phenol (IC50: 0.012 mM); 2,6-dibromo-4-[1-(3-bromo-4-hydroxyphenyl)-1-methylethyl]phenol (IC50: 0.007 mM); 3,4,6,8-tetrabromooxanthren-1-ol (IC50: 0.05 mM); 3,4,6-tribromo-2-(2,4-dibromophenoxy)phenol (IC50: 0.006 mM); 3,4-dibromo-2-(5-bromo-2-hydroxyphenoxy)phenol (IC50: 0.047 mM); 3,6,8-tribromooxanthren-1-ol (IC50: 0.03 mM); 3-[3-bromo-5-(2,6-dibromo-4-{2-[2-(3-bromo-4-hydroxy-phenyl)-ethylcarbamoyl]-2-[(E)-hydroxyimino]-ethyl}-phenoxy)-4-methyl-phenyl]-N-[(E)-2-(3,5-dibromo-4-hydroxy-phenyl)-vinyl]-2-[(E)-hydroxyimino]-propionamide (IC50: 0.0004 mM); 4,4'-propane-2,2-diylbis(2,6-dibromophenol) (IC50: 0.01 mM); bestatin 7 (IC50: 0.0023 mM); nordihydroguaiaretic acid (IC50: 0.0051 mM)
IC50: 0.0004 mM for 3-[3-bromo-5-(2,6-dibromo-4-{2-[2-(3-bromo-4-hydroxy-phenyl)-ethylcarbamoyl]-2-[(E)-hydroxyimino]-ethyl}-phenoxy)-4-methyl-phenyl]-N-[(E)-2-(3,5-dibromo-4-hydroxy-phenyl)-vinyl]-2-[(E)-hydroxyimino]-propionamide (IC50: 0.0004 mM); 0.00041 mM for 2,3,5-tribromo-6-(4,5-dibromo-2-hydroxyphenoxy)phenol (IC50: 0.00041 mM); 0.0007 mM for 2,3,4,5-tetrabromo-6-(2,4-dibromophenoxy)phenol (IC50: 0.0007 mM); 0.0023 mM for bestatin 7 (IC50: 0.0023 mM); 0.0041 mM for 2,3,4,5-tetrabromo-6-(4,5-dibromo-2-hydroxyphenoxy)phenol (IC50: 0.0041 mM); 0.0051 mM for nordihydroguaiaretic acid (IC50: 0.0051 mM); 0.006 mM for 3,4,6-tribromo-2-(2,4-dibromophenoxy)phenol (IC50: 0.006 mM); 0.007 mM for 2,6-dibromo-4-[1-(3-bromo-4-hydroxyphenyl)-1-methylethyl]phenol (IC50: 0.007 mM); 0.01 mM for 4,4'-propane-2,2-diylbis(2,6-dibromophenol) (IC50: 0.01 mM); 0.012 mM for 2,4-dibromo-6-(2,4-dibromo-6-methoxyphenoxy)phenol (IC50: 0.012 mM); 0.03 mM for 3,6,8-tribromooxanthren-1-ol (IC50: 0.03 mM); 0.047 mM for 3,4-dibromo-2-(5-bromo-2-hydroxyphenoxy)phenol (IC50: 0.047 mM); 0.05 mM for 3,4,6,8-tetrabromooxanthren-1-ol (IC50: 0.05 mM)
Source tissue: blood platelet
Names used: 12-hLO; 12-LO

Feinmark, S.J.; Begum, R.; Tsvetkov, E.; Goussakov, I.; Funk, C.D.; Siegelbaum, S.A.; Bolshakov, V.Y. 12-lipoxygenase metabolites of arachidonic acid mediate metabotropic glutamate receptor-dependent long-term depression at hippocampal CA3-CA1 synapses (2003), J. Neurosci., 23, 11427-11435.
Organisms: Mus musculus
Natural substrates and products: 12-lipoxygenase metabolites of arachidonic acid mediate metabotropic glutamate receptor-dependent long-term depression at hippocampal CA3-CA1 synapses
Source tissue: brain; hippocampus

Gonzalez-Nunez, D.; Sole, M.; Natarajan, R.; Poch, E. 12-Lipoxygenase metabolism in mouse distal convoluted tubule cells (2005), Kidney Int., 67, 178-186.
Organisms: Mus musculus
Source tissue: kidney (expression of both platelet and leukocyte-type 12-lipoxygenase in distal convoluted tubule cell line. mDCT cells show an active 12-LOX metabolism that appears to be modulated by cAMP and vasopressin)
Names used: leukocyte-type 12-LOX; P-12LOX; platelet-type 12-LOX

Coffa, G.; Brash, A.R. A single active site residue directs oxygenation stereospecificity in lipoxygenases: Stereocontrol is linked to the position of oxygenation (2004), Proc. Natl. Acad. Sci. USA, 101, 15579-15584.
Organisms: Homo sapiens
Substrates and products: arachidonic acid + O2 -> (12R)-hydroperoxy-(5Z,8Z,10E,14Z)-eicosatetraenoic acid (product: the mutant enzyme G441A converts arachidonic acid to 8S-hydroperoxy-5Z,8Z,11Z,13E-eicosatetraenoic acid and 12R-hydroperoxy-5Z,8Z,11Z,13E-eicosatetraenoic acid in a 1.4:1 ratio)
kcat: 3 s-1 for arachidonate (mutant enzyme A416G); 14 s-1 for arachidonate (wild-type enzyme)
Variants: G441A (the mutant enzyme G441A converts arachidonic acid to (8S)-hydroperoxy-(5Z,8Z,11Z,13E)-eicosatetraenoic acid and (12R)-hydroperoxy-(5Z,8Z,11Z,13E)-eicosatetraenoic acid in a 1.4:1 ratio, wild-type enzyme converts arachidonate only to (12R)-hydroperoxy-(5Z,8Z,11Z,13E)-eicosatetraenoic acid); G441S (the mutant enzyme G441A converts arachidonic acid to 8S-hydroperoxy-(5Z,8Z,11Z,13E)-eicosatetraenoic acid (major product) and (12R)-hydroperoxy-(5Z,8Z,11Z,13E)-eicosatetraenoic acid (minor product), wild-type enzyme converts arachidonate only to (12R)-hydroperoxy-(5Z,8Z,11Z,13E)-eicosatetraenoic acid); G441T (inactive mutant enzyme); G441V (inactive mutant enzyme)
Cloning: expression in Escherichia coli
Names used: 12R-LOX-2

Chang, W.C. Cell signaling and gene regulation of human 12(S)-lipoxygenase expression (2003), Prostaglandins, 71, 277-285.
Organisms: Homo sapiens
Natural substrates and products: interaction between c-Jun and Sp1 may account for the functional regulation of 12(S)-lipoxygenase gene regulation. The direct and cooperative interaction between c-Jun and Sp1 induced by EGF or PMA activates the expression of the human 12(S)-lipoxygenase gene. Sp1 may serve at least in part as a carrier to bring c-Jun to the promoter, thus transactivating the transcriptional activity of the human 12(S)-lipoxygenase gene
Source tissue: A-431 cell; epidermal cell; erythroleukemia cell; skin
Names used: platelet-type 12(S)-lipoxygenase

Pei, H.; Gu, J.; Thimmalapura, P.; Mison, A.; Nadler, J.L. Activation of the 12-lipoxygenase and signal transducer and activator of transcription pathway during neointima formation in a model of the metabolic syndrome (2006), Am. J. Physiol., 290, E92-E102.
Organisms: Rattus norvegicus
Protein: Zucker rat
Substrates and products: arachidonate + O2 -> (5Z,8Z,10E,14Z)-(12S)-12-hydroperoxyicosa-5,8,10,14-tetraenoate
Source tissue: carotid artery
Names used: 12-lipoxygenase; 12-LO

Mortimer, M.; Jaerving, R.; Brash, AA.R.; Samel, N.; Jaerving, I. Identification and characterization of an arachidonate 11R-lipoxygenase (2006), Arch. Biochem. Biophys., 445, 147-155.
Organisms: Gersemia fruticosa
Protein: soft coral
Substrates and products: 11,14,17-eicosatrienoic acid + O2 -> ? (poor substrate); adrenic acid + O2 -> ?; arachidonate + O2 -> (5Z,8Z,10E,14Z)-(12S)-12-hydroperoxyicosa-5,8,10,14-tetraenoate; dihomo-gamma linolenic acid + O2 -> ?; docosahexaenoic acid + O2 -> 14-hydroxydocosahexaenoic acid; eicosapentaenoic acid + O2 -> 12-hydroxyeicosapentaenoic acid; gamma linolenic acid + O2 -> 10-hydroxy-octadeca-(6Z,8E,12Z)-trienoic acid (poor substrate); linolenic acid + O2 -> ? (poor substrate); no reaction with mead acid and methyl esters of linolenic acid and arachidonate
Metals and ions: Ca2+ (10 mM, required for activity)
Localisation: membrane
Molecular weight: 77000 Da (SDS-PAGE)
pH range: 7.5-11
Temperature range: 5-15 °C
Thermal stability: 25 °C (significant activity decrease above 25°C)
Stability: the enzyme shows higher activity in 50 mM CAPS buffer (pH 10-11) and glycine buffer (pH 8.5-10.5) than in 50 mM Tris-HCl (pH 7-9)
Cloning: expressed in Escherichia coli BL21(DE3) cells
Names used: 11R-lipoxygenase; 11R-LOX

Bolick, D.T.; Srinivasan, S.; Whetzel, A.; Fuller, L.C.; Hedrick, C.C. 12/15 lipoxygenase mediates monocyte adhesion to aortic endothelium in apolipoprotein E-deficient mice through activation of RhoA and NF-kB (2006), Arterioscler. Thromb. Vasc. Biol., 26, 1260-1266.
Organisms: Mus musculus
Substrates and products: arachidonate + O2 -> (5Z,8Z,10E,14Z)-(12S)-12-hydroperoxyicosa-5,8,10,14-tetraenoate
Inhibitors (-): cinnamyl-3,4-dihydroxy-alpha-cyanocinnamate
Names used: 12/15 lipoxygenase; 12/15LO

Meruvu Sunith, M.S.; Walther Matthia, W.M.; Ivanov Igo, I.I.; Hammarstrom Sve, H.S.; Furstenberger Gerhar, F.G.; Krieg Pete, K.P.; Reddanna Pall, R.P.; Kuhn Hartmu, K.H. Sequence determinants for the reaction specificity of murine (12R)-lipoxygenase: targeted substrate modification and site-directed mutagenesis (2005), J. Biol. Chem., 280, 36633-36641.
Organisms: Oryctolagus cuniculus
Protein: rabbit
Substrates and products: 20-hydroxyeicosatetraenoic acid methyl ester + O2 -> 8,20-dihydroxyeicosatetraenoic acid + 12,20-dihydroxyeicosatetraenoic acid + 9,20-dihydroxyeicosatetraenoic acid; arachidonate + O2 -> (5Z,8Z,10E,14Z)-(12S)-12-hydroperoxyicosa-5,8,10,14-tetraenoate; linoleic acid methyl ester + O2 -> (9R)-hydroperoxy-(10E,12Z)-octadecadienoic acid methyl ester; methyl arachidonate + O2 -> (15S,5Z,8Z,11Z,13E)-15-hydroxy-5,8,11,13-eicosatetraenoic acid methyl ester
Source tissue: reticulocyte
Variants: A455I (10% activity of the wild type enzyme); A455W (45% activity of the wild type enzyme); F390A (50% activity of the wild type enzyme); F390W (2% activity of the wild type enzyme); V631A (150% increase of activity of the wild type enzyme); V631F (4% activity of the wild type enzyme); V631G (173% increase of activity of the wild type enzyme)
Cloning: expressed in Escherichia coli and Sf9 insect cells
Names used: (12R)-lipoxygenase; (12R)-LOX

Chen, T.; Shiao, M.; Pan, B.S. Inhibition of 12- and 15-lipoxygenase activities and protection of human and tilapia low density lipoprotein oxidation by I-Tiao-Gung (Glycine tomentella) (2005), Lipids, 40, 1171-1177.
Organisms: Oreochromis niloticus
Substrates and products: arachidonate + O2 -> (5Z,8Z,10E,14Z)-(12S)-12-hydroperoxyicosa-5,8,10,14-tetraenoate
Inhibitors (-): GT-E (100 mM, dried radix of Glycine tomentella freeze-dried to a powder, IC50: 0.00072 mg/ml); nordihydroguaiaretic acid (100 mM, IC50: 0.0016 mg/ml)
Source tissue: blood platelet
Names used: 12-lipoxygenase; 12-LOX

Poeckel, D.; Tausch, L.; Kather, N.; Jauch, J.; Werz, O. Boswellic acids stimulate arachidonic acid release and 12-lipoxygenase activity in human platelets independent of Ca2+ and differentially interact with platelet-type 12-lipoxygenase (2006), Mol. Pharmacol., 70, 1071-1078.
Organisms: Homo sapiens
Substrates and products: arachidonate + O2 -> (5Z,8Z,10E,14Z)-(12S)-12-hydroperoxyicosa-5,8,10,14-tetraenoate
Metals and ions: Ca2+ (1 mM Ca2+-dependent activity)
Activators (+): beta-boswellic acid (0.03 mM, in the absence of Ca2+)
Inhibitors (-): 3-O-acetyl-11-keto-boswellic acid (0.03 mM)
Source tissue: blood platelet
Names used: 12-lipoxygenase; p12-LO; platelet-type 12-lipoxygenase

Collins, J.F.; Hu, Z.; Ranganathan, P.N.; Feng, D.; Garrick, L.M.; Garrick, M.D.; Browne, R.W. Induction of arachidonate 12-lipoxygenase (Alox15) in intestine of iron-deficient rats correlates with the production of biologically active lipid mediators (2008), Am. J. Physiol. Gastrointest. Liver Physiol., 294, G948-G962.
Organisms: Rattus norvegicus
Protein: Alox15 (Q02759) (wild-type Sprague-Dawley rats and iron-deficient Belgrade rats, three isozymes: platelet, leukocyte, and epidermis isozyme, Alox15 is a leukocyte-type isozyme)
Natural substrates and products: arachidonate + O2 -> (5Z,8Z,10E,14Z)-(12S)-12-hydroperoxyeicosa-5,8,10,14-tetraenoate (the enzyme is involved in production of biologically active lipid mediators, (5Z,8Z,10E,14Z)-(12S)-12-hydroxyeicosa-5,8,10,14-tetraenoate, 13-HODE, and 13-HOTE, in the intestine of iron-deficient rats, the lipids are almoste absent in wild-type rats, overview; product: further metabolized to (5Z,8Z,10E,14Z)-(12S)-12-hydroxyeicosa-5,8,10,14-tetraenoate)
Substrates and products: arachidonate + O2 -> (5Z,8Z,10E,14Z)-(12S)-12-hydroperoxyeicosa-5,8,10,14-tetraenoate (product: further metabolized to (5Z,8Z,10E,14Z)-(12S)-12-hydroxyeicosa-5,8,10,14-tetraenoate); intestinal leukocyte-type isozyme Alox15 shows poor or no 15-lipoxygenase activity, EC 1.13.11.33
Metals and ions: Fe2+ (dependent on)
Source tissue: blood platelet; epidermis; intestine; leukocyte (Alox15); liver; the leukocyte-type isozyme is widely distributed in cell types, while the epidermis-type and the platelet-type isozymes are more limited
Variants: the enzyme is involved in production of biologically active lipid mediators, (5Z,8Z,10E,14Z)-(12S)-12-hydroxyeicosa-5,8,10,14-tetraenoate, 13-HODE, and 13-HOTE, in the intestine of iron-deficient Belgrade rats, the lipids are almoste absent in wild-type rats, overview
Cloning: gene alox15, expression analysis and genotyping of wild-type and iron-deficient mutant rats, gene alox15 doesnot respond to iron, transcription regulation via cytokines and growth factors, overview
Names used: 12-lipoxygenase; Alox15

Wen, Y.; Gu, J.; Vandenhoff, G.E.; Liu, X.; Nadler, J.L. Role of 12/15-lipoxygenase in the expression of MCP-1 in mouse macrophages (2008), Am. J. Physiol. Heart Circ. Physiol., 294, H1933-H1938.
Organisms: Mus musculus, Sus scrofa
Function: physiological function (the 12/15-LO pathway participates in the regulation of monocyte chemoattractant protein-1 expression in mouse macrophages) [Mus musculus, Sus scrofa]
Expression: down-regulated (reduced monocyte chemoattractant protein-1 expression in mouse peritoneal macrophages from 12/15-LO null mice) [Mus musculus]
Source tissue: Plox-86 cells overexpress leukocyte-type 12/15-LO. Significant increase of monocyte chemoattractant protein-1 mRNA in Plox-86 cells [Sus scrofa]; peritoneal macrophage [Mus musculus]
Names used: 12/15-lipoxygenase [Mus musculus, Sus scrofa]; 12/15-LO [Mus musculus, Sus scrofa]

Assimes, T.L.; Knowles, J.W.; Priest, J.R.; Basu, A.; Borchert, A.; Volcik, K.A.; Grove, M.L.; Tabor, H.K.; Southwick, A.; Tabibiazar, R.; Sidney, S.; Boerwinkle, E.; Go, A.S.; Iribarren, C.; Hlatky, M.A.; Fortmann, S.P.; Myers, R.M.; Kuhn, H.; Risch, N.; Quertermous, T. A near null variant of 12/15-LOX encoded by a novel SNP in ALOX15 and the risk of coronary artery disease (2008), Atherosclerosis, 198, 136-144.
Organisms: Homo sapiens, Mus musculus, Mus musculus C57BL/6
Protein: gene ALOX15 [Homo sapiens]; C57BL/6 mice [Mus musculus, Mus musculus C57BL/6]
Natural substrates and products: 2 arachidonate + 2 O2 + 2 H+ -> (5Z,8Z,10E,14Z)-(12S)-12-hydroperoxyeicosa-5,8,10,14-tetraenoate + (5Z,8Z,10E,14Z)-(12S)-12-hydroxyeicosa-5,8,10,14-tetraenoate + H2O (product: (5Z,8Z,10E,14Z)-(12S)-12-hydroperoxyeicosa-5,8,10,14-tetraenoate increases expression of monocyte chemoattractant protein MCP-1 in macrophages, also but less by 15(S)-hydroxyeicosatetranoic acid, and 12(S)-HETE activates NADPH oxidase, overview) [Mus musculus, Mus musculus C57BL/6]
Substrates and products: 2 arachidonate + 2 O2 + 2 H+ -> (5Z,8Z,10E,14Z)-(12S)-12-hydroperoxyeicosa-5,8,10,14-tetraenoate + (5Z,8Z,10E,14Z)-(12S)-12-hydroxyeicosa-5,8,10,14-tetraenoate + H2O (product: i.e. 12(S)-HPETE and 12(S)-HETE, the first is the predominant product) [Mus musculus, Mus musculus C57BL/6]; a bifunctional enzyme exhibiting 12-LO and 15-LO activity [Homo sapiens]; a bifunctional enzyme exhibiting 12-LO and 15-LO activity, the enzyme is also able to catalyze stereoselective oxidation of linoleic acid at position 13 over 9 to preferentially form 13(S)-hydroperoxyoctadienoic acid, which enhances MCP-1 expression, overview [Mus musculus, Mus musculus C57BL/6]
Source tissue: J-774A.1 cell (macrophage cell line) [Mus musculus]; macrophage (peritoneal) [Mus musculus]
Variants: 12/15-LO knockout mice show reduced monocyte chemoattractant protein MCP-1 expression [Mus musculus]; T560M (naturally occurring enzyme mutant, the mutant shows 20fold reduced catalytic activity, genotyping using 12974 samples, the haplotypes show increased risk of coronary artery disease compared to non-carriers, overview) [Homo sapiens]
Cloning: gene ALOX15, DNA and amino acid sequence determination and analysis of wild-type and mutant T560M, promoter sequence analysis, genotyping, overview, expression of wild-type and mutant enzymes in Escherichia coli and HEK-297 cells, the mutant shows a low expression level in both systems compared to the wild-type enzyme [Homo sapiens]
Names used: 12-lipoxygenase [Mus musculus]; 12/15-lipoxygenase [Mus musculus, Homo sapiens]; 12/15-LO [Mus musculus, Homo sapiens]

Weisinger, G.; Limor, R.; Marcus-Perlman, Y.; Knoll, E.; Kohen, F.; Schinder, V.; Firer, M.; Stern, N. 12S-lipoxygenase protein associates with alpha-actin fibers in human umbilical artery vascular smooth muscle cells (2007), Biochem. Biophys. Res. Commun., 356, 554-560.
Organisms: Homo sapiens
Protein: platelet-type 12S-lipoxygenase isozyme
Natural substrates and products: arachidonate + O2 -> (5Z,8Z,10E,14Z)-(12S)-12-hydroperoxyeicosa-5,8,10,14-tetraenoate (the platelet-type 12S-lipoxygenase isozyme is involved in angiotensin-II induced signaling in vascular smooth muscle cells)
Substrates and products: arachidonate + O2 -> (5Z,8Z,10E,14Z)-(12S)-12-hydroperoxyeicosa-5,8,10,14-tetraenoate
Inhibitors (-): baicalein (inhibits the enzyme and its binding to cytoplasmic muscle fibrills, overview); esculetine (inhibits the enzyme and its binding to cytoplasmic muscle fibrills, overview)
Localisation: cytoplasm (primarily associated with cytoplasmic vascular smooth muscle cell muscle fibrils binding to alpha-actin, a component of the cytoplasmic myofilaments, not associated with 12-LO serine or tyrosine phosphorylation, overview, the binding is induced by angiotensin II); subcellular distribution analysis, overview
Source tissue: umbilical artery (vascular smooth muscle, the enzyme associates with alpha-actin fibers); vascular smooth muscle (umbilical artery, the enzyme associates with alpha-actin fibers)
Names used: 12-LO; 12S-lipoxygenase

Jacquot, C.; Wecksler, A.T.; McGinley, C.M.; Segraves, E.N.; Holman, T.R.; van der Donk, W.A. Isotope sensitive branching and kinetic isotope effects in the reaction of deuterated arachidonic acids with human 12- and 15-lipoxygenases (2008), Biochemistry, 47, 7295-7303.
Organisms: Homo sapiens
Protein: ALOX12 (P18054) (isozyme platelet 12-hLO)
Natural substrates and products: arachidonate + O2 -> (5Z,8Z,10E,14Z)-(12S)-12-hydroperoxyeicosa-5,8,10,14-tetraenoate (arachidonic acid metabolization by lipoxygenases, overview)
Substrates and products: arachidonate + O2 -> (5Z,8Z,10E,14Z)-(12S)-12-hydroperoxyeicosa-5,8,10,14-tetraenoate (regioselective oxidation is achieved through control over the position of hydrogen atom abstraction by the geometry and size of the enzyme active site and through control by the protein over the interaction of molecular oxygen with the generated delocalized substrate radical, analysis of catalytic mechanisms of lipoxygenases using 10,10-dideuterated arachidonic acid, 13,13-dideuterated arachidonic acid, and 0,10,13,13-d4-AA, overview; product: i.e. 12-HPETE, 12-hLO also forms small amounts of 11-HPETE, 8-HPETE, and 15-HPETE, overview); product distributions of lipoxygenases under various conditions, overview
Metals and ions: Fe2+ (required for the catalytic cycle of fatty acid oxidation by lipoxygenase, overview)
Source tissue: blood platelet (isozyme 12-hLO)
pH optimum: 7.5 (assay at)
Temperature optimum: 25 °C (assay at)
Cloning: expression of isozyme 12-hLO as His-tagged enzyme
Purification: recombinant His-tagged isozyme 12-hLO by nickel affinity chromatography
Names used: 12-lipoxygenase

Huang, L.S.; Kim, M.R.; Jeong, T.S.; Sok, D.E. Linoleoyl lysophosphatidic acid and linoleoyl lysophosphatidylcholine are efficient substrates for mammalian lipoxygenases (2007), Biochim. Biophys. Acta, 1770, 1062-1070.
Organisms: Sus scrofa
Natural substrates and products: arachidonate + O2 -> (5Z,8Z,10E,14Z)-(12S)-12-hydroperoxyeicosa-5,8,10,14-tetraenoate
Substrates and products: 1-linoleoyl lysophosphatidic acid + O2 -> (S)-hydroperoxy 1-linoleoyl lysophosphatidic acid (i.e. linoleoyl-lysoPA; product: major product); 1-linoleoyl lysophosphatidylcholine + O2 -> (S)-hydroperoxy 1-linoleoyl lysophosphatidylcholine (i.e. linoleoyl-lysoPC; product: major product); linoleic acid + O2 -> (9Z,11E)-(13S)-13-hydroperoxyoctadeca-9,11-dienoate; stereo-selectivity in LOX-catalyzed oxygenation of lysophospholipids, overview
KM: kinetics with lysophospholipid substrates; 0.0151 mM for 1-linoleoyl lysophosphatidylcholine (pH 7.5, 25°C); 0.0312 mM for linoleic acid (pH 7.5, 25°C); 0.0355 mM for 1-linoleoyl lysophosphatidic acid (pH 7.5, 25°C)
Specific activity: 51.8 µmol/min/mg (commercial preparation)
Source tissue: commercial preparation; leukocyte
pH optimum: 7.5 (assay at)
Temperature optimum: 25 °C (assay at)
Names used: 12-lipoxygenase